Pathway figure: Synthesis scheme of FA-97
Paper: FA-97, a New Synthetic Caffeic Acid Phenethyl Ester Derivative, Ameliorates DSS-Induced Colitis Against Oxidative Stress by Activating Nrf2/HO-1 Pathway. Yu Mei, et al. Front Immunol. 2019;10:2969. PMC6960141, F1
Candidate Mus musculus genes, from OCR of the figure and alias matching: Br, oh, ac, Ar, Om

Caption: Synthesis scheme of FA-97. FA-97 (caffeic acid phenethyl ester 4-O-glucoside, C23H26O9, MW = 446.16 g/mol) was synthesized via the coupling reaction between a acetyl protected brominated D-glucose and caffeic acid phenethyl ester (CAPE) starting from commercially available caffeic acid. Reagents and conditions of each chemical step are shown in the left bottom of the figure.
